A KEGG ortholog group

[Functional classification]
- KEGG Orthology (KO) > Not Included in Pathway or Brite > Unclassified: metabolism > Enzymes with EC numbers
- Enzymes > 1. Oxidoreductases > 1.2  Acting on the aldehyde or oxo group of donors > 1.2.99  With unknown physiological acceptors > 1.2.99.7  this ortholog

Name of this ortholog: aldehyde dehydrogenase (FAD-independent)
KEGG ortholog K07469
Symbol: mop
EC: 1.2.8.2

[Cross-references]
- GO: 0033727

[References]
- Duarte RO et al. Biochemical/spectroscopic characterization and preliminary X-ray analysis of a new aldehyde oxidoreductase isolated from Desulfovibrio desulfuricans ATCC 27774. Biochem Biophys Res Commun 268:745-9 (2000) doi:10.1006/bbrc.2000.2135
